Organism: Herpetosiphon aurantiacus (strain ATCC 23779 / DSM 785 / 114-95)

Sub-pathway: (R)-pantoate from 3-methyl-2-oxobutanoate
Step 1 of 2: 3-methyl-2-oxobutanoate hydroxymethyltransferase, gene panB (Haur_3371), UniProt A9B2U4, EC 2.1.2.11
  (6R)-5,10-methylene-5,6,7,8-tetrahydrofolate + 3-methyl-2-oxobutanoate + H2O = 2-dehydropantoate + (6S)-5,6,7,8-tetrahydrofolate [RHEA:11824]
  Cofactors: Mg(2+)
  Location: Cytoplasm
  Evidence for the pathway: by sequence model

Sub-pathway: beta-alanine from L-aspartate
Step 1 of 1: Aspartate 1-decarboxylase, gene panD (Haur_0386), UniProt A9AUB8, EC 4.1.1.11
  L-aspartate + H(+) = beta-alanine + CO2 [RHEA:19497]
  Cofactors: pyruvate
  Location: Cytoplasm
  Function: Catalyzes the pyruvoyl-dependent decarboxylation of aspartate to produce beta-alanine.
  Evidence for the pathway: by sequence model

Sub-pathway: (R)-pantothenate from (R)-pantoate and beta-alanine
Step 1 of 1: Pantothenate synthetase, gene panC (Haur_3460), UniProt A9B3W0, EC 6.3.2.1
  (R)-pantoate + beta-alanine + ATP = (R)-pantothenate + AMP + diphosphate + H(+) [RHEA:10912]
  Location: Cytoplasm
  Evidence for the pathway: by sequence model

Pathway: (R)-pantothenate biosynthesis (cofactor biosynthesis) in Herpetosiphon aurantiacus (strain ATCC 23779 / DSM 785 / 114-95).
